IP6K2: pathway-derived functional interactions
Reactome functional interaction network. Organism: Homo sapiens.

IP6K2 is acted on by [expression control] EP300.